MNXR181515: alcohol dehydrogenase [NAD(P)+]

Reaction: NADH + (S)-(-)-citronellal = (R)-linalool + NAD(+)
Not balanced or not checked.
EC numbers: 1.1.1.71 (alcohol dehydrogenase [NAD(P)(+)])

The same reaction in each source database:
- ModelSEED rxn36189 (alcohol dehydrogenase [NAD(P)+]; ALCOHOL-DEHYDROGENASE-NADP+-RXN.c.metaexp.CPD-7986_CPD-8996_NAD_NADH; alcohol dehydrogenase [NAD(P)]; alcohol:NAD(P)+ oxidoreductase; aldehyde reductase (NADPH/NADH); retinal reductase): NAD + H+ + (-)-Linalool = NADH + (S)-(-)-Citronellal
